ERM proteins are scaffolds for cAMP signaling pathways
Ezrin, Radixin and Moesin: Key regulators of membrane-cortex interactions and signaling. Amanda L. Neisch, et al. Curr Opin Cell Biol. ;23(4):377-382. PMC3148288, F1

ERM proteins are scaffolds for cAMP signaling pathways. A) A generic model of how ERMs act as A-kinase anchoring proteins (AKAPs). cAMP is produced following activation of GPCRs (in yellow, 7-pass transmembrane receptors), which in turn activate Adenylyl Cyclase (AC) to convert ATP to cAMP (yellow triangles). cAMP activates PKA, a heterotetramer, by binding to the regulatory (R) subunits, releasing the catalytic (C) subunits to phosphorylate nearby effector proteins. All three ERM proteins function as AKAPs, binding to the PKA regulatory subunits through their central alpha helical domain. ERM activation requires PIP2 binding (red circles) and phosphorylation of a conserved residue within the FERM or F-actin binding domain (blue crescent). EBP50 (light blue), a scaffolding protein containing two PDZ domains and a FERM binding domain, binds to ERMs via a C-terminal domain and can interact with the G-protein coupled receptors (GPCRs) through its first PDZ domain []. B) At the immunological synapse Ezrin mediates T cell repression by functioning as an AKAP. Cbp, a transmembrane adaptor protein, binds to both EBP50 and Csk, a Src kinase. Ezrin can bind to EBP50 and scaffold PKA to Csk. Activated PKA phosphorylates Csk, which in turn phosphorylates Lck, a kinase and downstream component of T cell activation, at a residue that renders Lck inactive. This model was adapted from []. C) Radixin mediates TSH mediated proliferation by scaffolding the cAMP effectors PKA and Epac1 to their effector Rap1, a small GTPase. Epac1, a GEF for Rap1, is activated by binding of cAMP which releases Epac1 auto inhibition and activate Rap1 by catalyzing the exchange of GDP for GTP. Rap1 when activated localizes to the membrane. Activated PKA phosphorylates a residue that is crucial for Rap1’s ability to mediated TSH proliferation. Although schematized here, EBP50 has not been shown to function in this pathway. D) Ezrin’s scaffolding function is required for gastric acid secretion. In parietal cells Ezrin is phosphorylated within the FERM domain by PKA, which is activated in part through activated histamine receptors. Phosphorylated Ezrin is a scaffold for ACAP4, an ARF6 GAP. ARF6 regulates membrane trafficking and requires the ability to cycle between active (GTP-bound) and inactive (GDP-bound) states for its function. Ezrin, ACAP4 and cycling ARF6 are all necessary for proper localization of the H+,K+-ATPase for gastric acid secretion. Although indicated here, EBP50 has not been shown to function in this pathway, nor has Ezrin been shown to scaffold PKA in parietal cells.

Possible Homo sapiens genes, matched automatically to the figure's text: CD4, LCK, CSK, ARF6
